Pathway figure: Redox regulation of apoptosis under ER stress
Paper: Redox signaling and unfolded protein response coordinate cell fate decisions under ER stress. Zhe Zhang, et al. Redox Biol. 2019 Jul;25:101047. PMC6859529, F5
Possible Homo sapiens genes, matched automatically to the figure's text: TRAF2, BAX, EIF2A, ATF4, BID
Possible Mus musculus genes, matched automatically to the figure's text: Traf2, Bax, Eif2a, Atf4, Bid

Caption: Redox regulation of apoptosis under ER stress. PERK can provoke apoptotic signaling by phosphorylating eIF2α, which stimulates the translation of ATF4. Acting as a transcription factor, ATF4 then promotes the transcription of CHOP/GADD153, which downregulates the anti-apoptotic protein Bcl-2 and upregulates the pro-apoptotic proteins BIM and PUMA. CHOP/GADD153 also transcriptionally induces ERO1 to produce ROS. Another apoptotic pathway is the JNK, which is activated by the IRE1α-TRAF2-ASK1 complex. Phosphorylated JNK activates the downstream apoptotic pathways, and induces oxidative stress related to mitochondria. In addition, the accumulation of misfolded proteins induced by ER stress will consume a large amount of GSH to induce oxidative stress. Moreover, calcium channel proteins IP3R can be activated by SERCA, leading to calcium outflow which induces apoptosis.
